# LIMS3
Organism: Homo sapiens
Identifier: P0CW19
Protein name: LIM and senescent cell antigen-like-containing domain protein 3

Regulation collected from pathway and interaction resources:
- AR (Androgen receptor) regulates transcription of LIMS3 [HTRIdb; PMID 20610535]
- Binding partners, no direction known: BCL6 [HuRI, InnateDB; PMID 25416956]

Intercellular roles and location: intracellular